Pathway: malonyl-CoA biosynthesis
Organism: Vibrio parahaemolyticus serotype O3:K6 (strain RIMD 2210633)

Class: Lipid metabolism

Sub-pathway: malonyl-CoA from acetyl-CoA
Step 1 of 1: Acetyl-coenzyme A carboxylase carboxyl transferase subunit alpha, gene accA (VP2302), UniProt Q87MF3, EC 2.1.3.15
  N(6)-carboxybiotinyl-L-lysyl-[protein] + acetyl-CoA = N(6)-biotinyl-L-lysyl-[protein] + malonyl-CoA [RHEA:54728]
  Location: Cytoplasm
  Evidence for the pathway: by sequence model
Step 1 of 1: Acetyl-coenzyme A carboxylase carboxyl transferase subunit beta 1, gene accD1 (VP2189), UniProt Q87MP2, EC 2.1.3.15
  N(6)-carboxybiotinyl-L-lysyl-[protein] + acetyl-CoA = N(6)-biotinyl-L-lysyl-[protein] + malonyl-CoA [RHEA:54728]
  Cofactors: Zn(2+)
  Location: Cytoplasm
  Evidence for the pathway: by sequence model
Step 1 of 1: Acetyl-coenzyme A carboxylase carboxyl transferase subunit beta 2, gene accD2 (VPA0795), UniProt Q87I11, EC 2.1.3.15
  N(6)-carboxybiotinyl-L-lysyl-[protein] + acetyl-CoA = N(6)-biotinyl-L-lysyl-[protein] + malonyl-CoA [RHEA:54728]
  Cofactors: Zn(2+)
  Location: Cytoplasm
  Evidence for the pathway: by sequence model
